Gene list: SENA_COLUMELLA_22/0HRS_M_UP
Species: Arabidopsis thaliana
Database: PlantGSEA
Description: Induced columella markers at regeneration 22 hrs compared to regeneration 0 hrs (Table S2 PubmedID:19182776)

Plants rely on the maintenance of stem cell niches at their apices for the continuous growth of roots and shoots. However, although the developmental plasticity of plant cells has been demonstrated, it is not known whether the stem cell niche is required for organogenesis. Here we explore the capacity of a broad range of differentiating cells to regenerate an organ without the activity of a stem cell niche. Using a root-tip regeneration system in Arabidopsis thaliana to track the molecular and functional recovery of cell fates, we show that re-specification of lost cell identities begins within hours of excision and that the function of specialized cells is restored within one day. Critically, regeneration proceeds in plants with mutations that fail to maintain the stem cell niche. These results show that stem-cell-like properties that mediate complete organ regeneration are dispersed in plant meristems and are not restricted to niches, which nonetheless seem to be necessary for indeterminate growth. This regenerative reprogramming of an entire organ without transition to a stereotypical stem cell environment has intriguing parallels to recent reports of induced transdifferentiation of specific cell types in the adult organs of animals
Authors: Liming Lai and Xijin Ge
Collection: Literature

Genes (23):
FIM1 AT5G02070 AT1G23040 AT2G46850 AT4G13210 EFE PIF3 AT5G04970 AT1G48070 AT3G01690 AT1G62840 AT4G25300 NAC094 SEX4 RGXT2 ISA3 AT5G60630 FIB4 AT1G72490 ADF9 AT1G54290 AT1G23160 AT4G35720
